Felbamate NMDA Antagonist Action Pathway (SMP0126211, PW127797)

Organism: Homo sapiens
Category: Drug Action

Summary
Felbamate is an anticonvulsant used to treat severe epilepsy, particularly in adults. The mechanism by which Felbamate exerts its anticonvulsant activity is unknown, but in animal tests felbamate has properties in common with other marketed anticonvulsants. In vitro studies have found that it may be an antagonist at the strychnine-insensitive glycine-recognition site of the N-methyl-D-aspartate(NMDA) receptor-ionophore complex. This antagonism of the NMDA receptor blocks the glutamate from activating the receptor and prevents calcium from entering the neuron. This causes hyperpolarization of the neuron which increases the threshold for neuron activation, increasing the seizure threshold and decreasing seizure spread. It has also been indicated that Felbamate has inhibitory actions on GABA receptors and benzodiazepine receptors.

Proteins
Glutamate [NMDA] receptor subunit epsilon-1 (GRIN2A, Q12879); Glutamate [NMDA] receptor subunit 3A (GRIN3A, Q8TCU5); Vesicular glutamate transporter 3 (SLC17A8, Q8NDX2); Voltage-dependent P/Q-type calcium channel subunit alpha-1A (CACNA1A, O00555); Glutaminase kidney isoform, mitochondrial (GLS, O94925); Glutamate [NMDA] receptor subunit epsilon-2 (GRIN2B, Q13224)

Compounds and other labels in the diagram
Ammonia; Calcium; Felbamate; L-Glutamic acid; L-Glutamine; Water

References
PMID 1944909, PMID 10215667, PMID 10690753, PMID 18311896, PMID 29126136, PMID 21499247, PMID 23933819, PMID 24504326, PMID 25864721, PMID 8406025, PMID 7679115, PMID 9037519, PMID 16625196